Caption: The metabolic pathway from xylose and oleate in engineered E. coli to BT oleate. The solid lines are the pathway used in this study for BT esters production, and the dashed lines are the presumed pathway. Genes: xdh, xylose dehydrogenase; xylC, xylonolactonase; yjhG, xylonate dehydratase; mdlc, 2‐keto acid decarboxylase; adhp, aldehyde reductase; xylA, xylose isomerase; xylB, xylulose kinase; glpK, glycerol kinase; plsB, glycerol‐3‐phosphate acyltransferase; plsC, 1‐acyl glycerol‐3‐phosphateacyltransferase; pgpB, diacylglycerol‐3‐ phosphate phosphatase; fadD, acyl‐CoA synthetase; fadE, coenzyme A dehydrogenase; atf, wax ester synthase/acyl‐coenzyme A: diacylglycerol acyltransferase.
Paper: Coupled biosynthesis and esterification of 1,2,4‐butanetriol to simplify its separation from fermentation broth. Xinjun Feng, et al. Eng Life Sci. 2019 Jun;19(6):444-451. PMC6999404, F1
Pathway figure: Metabolic pathway from xylose and oleate in engineered E
